nitroxoline
organism not stated, Comparative Toxicogenomics Database, MeSH C005308

Nitroxoline results in decreased activity of protein:
- CTSB (PMID 21598397)
